L-isoleucine biosynthesis in Wolinella succinogenes (strain ATCC 29543 / DSM 1740 / CCUG 13145 / JCM 31913 / LMG 7466 / NCTC 11488 / FDC 602W) (Vibrio succinogenes)

Class: Amino-acid biosynthesis

Sub-pathway: L-isoleucine from 2-oxobutanoate
Step 2 of 4: Ketol-acid reductoisomerase (NADP(+)), gene ilvC (WS1878), UniProt Q7M851, EC 1.1.1.86
  (2R)-2,3-dihydroxy-3-methylbutanoate + NADP(+) = (2S)-2-acetolactate + NADPH + H(+) [RHEA:22068]
  (2R,3R)-2,3-dihydroxy-3-methylpentanoate + NADP(+) = (S)-2-ethyl-2-hydroxy-3-oxobutanoate + NADPH + H(+) [RHEA:13493]
  Cofactors: Mg(2+)
  Evidence for the pathway: by sequence model
Step 3 of 4: Dihydroxy-acid dehydratase, gene ilvD (WS0130), UniProt Q7MAN4, EC 4.2.1.9
  (2R)-2,3-dihydroxy-3-methylbutanoate => 3-methyl-2-oxobutanoate + H2O [RHEA:24809]
  (2R,3R)-2,3-dihydroxy-3-methylpentanoate => (S)-3-methyl-2-oxopentanoate + H2O [RHEA:27694]
  Cofactors: [2Fe-2S] cluster, Mg(2+)
  Function: Functions in the biosynthesis of branched-chain amino acids. Catalyzes the dehydration of (2R,3R)-2,3-dihydroxy-3-methylpentanoate (2,3-dihydroxy-3-methylvalerate) into 2-oxo-3-methylpentanoate (2-oxo-3-methylvalerate) and of (2R)-2,3-dihydroxy-3-methylbutanoate (2,3-dihydroxyisovalerate) into 2-oxo-3-methylbutanoate (2-oxoisovalerate), the penultimate precursor to L-isoleucine and L-valine, respectively.
  Evidence for the pathway: by sequence model
